CDK2
Xenopus laevis, iPTMnet

Note: the organism is that of the substrates

Substrates (phosphorylation sites) (3):
- arpp19.L (cAMP regulated phosphoprotein 19kDa L homeolog): S28 (UniProt); T99 (UniProt); PMID 21164013
- cdk7.L (cyclin-dependent kinase 7 L homeolog): S170 (UniProt); T176 (UniProt); PMID 7957080
- ensa.S (endosulfine alpha S homeolog): T28 (UniProt); T99 (UniProt); PMID 21164013
